CDP-diacylglycerol biosynthesis in Hamiltonella defensa subsp. Acyrthosiphon pisum (strain 5AT)

Class: Phospholipid metabolism

Sub-pathway: CDP-diacylglycerol from sn-glycerol 3-phosphate
Step 1 of 3: Glycerol-3-phosphate acyltransferase, gene plsB (HDEF_0089), UniProt C4K8M7, EC 2.3.1.15
  sn-glycerol 3-phosphate + an acyl-CoA = a 1-acyl-sn-glycero-3-phosphate + CoA [RHEA:15325]
  Location: Cell membrane; Peripheral membrane protein; Cytoplasmic side
  Evidence for the pathway: by sequence model
